Organism: Homo sapiens
Source: CollecTRI
Content: signed transcription factor to target gene interactions collected from curated and text-mined resources

Targets with no sign in the literature, counted as activated by default (1):
- BGLAP (bone gamma-carboxyglutamate protein): TRRUST; PMID 9265625

Transcription factor: GTF2F1 (general transcription factor IIF subunit 1)
